One subsystem of iYS1720, a genome-scale metabolic model of Salmonella pan-reactome: 2 reactions and 2 genes.

reaction | equation | compartment | EC | gene rule | PMID
2 aminoethylphosphonate pyruvate transaminase | 2-Aminoethylphosphonate + Pyruvate -> Phosphonoacetaldehyde + L-Alanine | cytosol | 2.6.1.37 | PhnW | -
Phosphonoacetaldehyde hydrolase | Phosphonoacetaldehyde + H2O -> Acetaldehyde + Phosphate | cytosol | 3.11.1.1 | PhnX | -

Genes: PhnW, PhnX

Subsystem: aminophosphonate metabolism